MNXR118439: flavonoid 3',5'-methyltransferase

Reaction: S-adenosyl-L-homocysteine + a 3'-methoxyflavonoid = S-adenosyl-L-methionine + a 3'-hydroxy-flavonoid
Not balanced or not checked.
Compounds:
- S-adenosyl-L-homocysteine (MNXM1102167; chebi:57856), C14H20N6O5S, charge 0, SMILES NC1=NC=NC2=C1N=CN2[C@@H]1O[C@H](CSCC[C@H]([NH3+])C(=O)[O-])[C@@H](O)[C@H]1O
- a 3'-methoxyflavonoid (MNXM114477; metacycM:3-O-methylflavonoids)
- S-adenosyl-L-methionine (MNXM1363767; chebi:59789), C15H23N6O5S, charge 1, SMILES C[S+](CC[C@H]([NH3+])C(=O)[O-])C[C@H]1O[C@@H](N2C=NC3=C2N=CN=C3N)[C@H](O)[C@@H]1O
- a 3'-hydroxy-flavonoid (MNXM728443; metacycM:3prime-Hydroxy-Flavonoids)
EC numbers: 2.1.1.267 (flavonoid 3',5'-methyltransferase)

The same reaction in each source database:
- MetaCyc RXN-13955: S-adenosyl-L-methionine + a 3'-hydroxy-flavonoid => S-adenosyl-L-homocysteine + a 3'-methoxyflavonoid
